MNXR194083: pectin monosaccharide-lyase

Reaction: [(1->4)-alpha-D-galacturonosyl methyl ester](n) = [(1->4)-alpha-D-galacturonosyl methyl ester](n-1) + 4-deoxy-6-O-methyl-L-threo-hex-4-enopyranuronate
Not balanced or not checked.
Compounds:
- [(1->4)-alpha-D-galacturonosyl methyl ester](n) (MNXM1088919; rheaP:14573)
- [(1->4)-alpha-D-galacturonosyl methyl ester](n-1) (MNXM1133095; rheaP:16094)
- 4-deoxy-6-O-methyl-L-threo-hex-4-enopyranuronate (MNXM747820; chebi:145031), C7H10O6, charge 0, SMILES COC(=O)C1=C[C@H](O)[C@@H](O)C(O)O1
EC numbers: 4.2.2.27 (pectin monosaccharide-lyase)

The same reaction in each source database:
- Rhea 62440: [(1->4)-alpha-D-galacturonosyl methyl ester](n) = [(1->4)-alpha-D-galacturonosyl methyl ester](n-1) + 4-deoxy-6-O-methyl-L-threo-hex-4-enopyranuronate
